Automatic matches of the figure's words to Homo sapiens gene names (unchecked): ANTXR1, MMP14, SMAD2, SMAD3, TGFBR1, TGFBR2

Caption: a, ANTXR1 upregulation in activated CFs following cardiac insult enhances ECM remodeling via TGFβ pathway activation, whereas T8Abs block ECM synthesis and uptake. While not shown here, during normal physiology, or in early stages of injury before TGFβ1 has been fully activated, ANTXR1 blockade may induce ECM synthesis. b, ANTXR1 regulates TGFβ1 signaling by interacting with TGFBR1 during cardiac stress. c, T8Ab treatment disrupts the ANTXR1–TGFBR1 complex, leading to downregulated YAP and SMAD2/3 signaling. Image created with BioRender.com
Paper: ANTXR1 blockade enhances cardiac function in preclinical models of heart failure. Nicola Boccella, et al. Nat Cardiovasc Res. 2025 Oct 2;4(11). PMC12611763, F8
Pathway figure: Model illustrating ANTXR1’s role in TGFB1 driven cardiac fibrosis
